Organism: Homo sapiens

Regulation collected from pathway and interaction resources:
[this gene product] ([this gene product]) acts on [this gene product] [HINT, iPTMnet; PMID 27766861, 29987021, 35614066, 36800260]
MAP3K10 (Mitogen-activated protein kinase kinase kinase 10) activates [this gene product] [ACSN, Kinexus, PhosphoSite, Wang, iPTMnet; PMID 11274345, 18455992]
ATM (Serine-protein kinase ATM) activates [this gene product] [PhosphoSite, Reactome, SIGNOR, Wang, dbPTM, iPTMnet; PMID 19965871]
CDC25A (M-phase inducer phosphatase 1) inhibits [this gene product] [SIGNOR; PMID 34363019]
MDM2 (E3 ubiquitin-protein ligase Mdm2) inhibits [this gene product] [SIGNOR; PMID 19965871]
AR (Androgen receptor) regulates transcription of [this gene product] [HTRIdb; PMID 20610535]
FOXP3 (Forkhead box protein P3) regulates transcription of [this gene product] [HTRIdb; PMID 20554955]
hsa-let-7f-5p targets the mRNA of [this gene product] [miRTarBase; PMID 22894925]
hsa-miR-24-3p targets the mRNA of [this gene product] [miRTarBase; PMID 22894925]
Phosphorylation at Thr32 by [this gene product] [PhosphoSite]
Phosphorylation at Thr33 by [this gene product] [PhosphoSite]
Phosphorylation at Thr82 by [this gene product] [PhosphoSite]
Phosphorylation at Thr106 by ATM [PhosphoSite, Reactome, SIGNOR, dbPTM; PMID 19965871]
Phosphorylation at Tyr309 by [this gene product] [PhosphoSite]
Phosphorylation at Thr381 by MAP3K10 [PhosphoSite]
Phosphorylation at Ser442 by ATM [PhosphoSite, Reactome, SIGNOR, dbPTM; PMID 19965871]
Phosphorylation at Ser449 by MAP3K10 [KEA, PhosphoSite; PMID 18455992]
Phosphorylation at Ser483 by [this gene product] [PhosphoSite]
Phosphorylation at Thr484 by [this gene product] [PhosphoSite]
Phosphorylation at Thr488 by [this gene product] [PhosphoSite]
Phosphorylation at Ser489 by [this gene product] [PhosphoSite]
Phosphorylation at Ser497 by [this gene product] [PhosphoSite]
Binding partners, no direction known: APP [HINT, InnateDB; PMID 21244100, 21832049]

Intercellular roles and location: intracellular, receptor

Target: DYRK2
Identifier: Q92630
Protein name: Dual specificity tyrosine-phosphorylation-regulated kinase 2